2,3,7,8-tetrachlorodibenzofuran
Neogale vison, Comparative Toxicogenomics Database, MeSH C014211

2,3,7,8-tetrachlorodibenzofuran results in increased expression of mRNA:
- CYP1A1, CYP1A2 (PMID 19041884)
